# Megalomicin potassium phosphate (USAN)
KEGG drug D04896

## Properties
  Formula: C44H80N2O15. (H2PO4. K)2
  Exact mass: 1148.4214
  Mol weight: 1149.28

## Efficacy
  Antibacterial

## Class
  Antibacterial
  DG01551  Macrolide antibiotic
  DG01874  14-membered ring macrolide antibiotic

## Classification
  Drug groups > Antibacterial > DG01551  Macrolide antibiotic > DG01874  14-membered ring macrolide antibiotic
  Antimicrobials > Antibacterials > Protein biosynthesis inhibitor > Macrolide

## Comment
  Intra-Golgi transport inhibitor

## Cross-references
  CAS: 23319-48-4
  PubChem: 47206660
  LigandBox: D04896
